Organism: Staphylococcus saprophyticus subsp. saprophyticus (strain ATCC 15305 / DSM 20229 / NCIMB 8711 / NCTC 7292 / S-41)

Member: tRNA (guanine-N(7)-)-methyltransferase, gene trmB (SSP1015), UniProt Q49YH9, EC 2.1.1.33
  guanosine(46) in tRNA + S-adenosyl-L-methionine = N(7)-methylguanosine(46) in tRNA + S-adenosyl-L-homocysteine [RHEA:42708]
  Evidence for the pathway: by sequence model

Pathway: N(7)-methylguanine-tRNA biosynthesis (trna modification) in Staphylococcus saprophyticus subsp. saprophyticus (strain ATCC 15305 / DSM 20229 / NCIMB 8711 / NCTC 7292 / S-41).
